Relations of Homo sapiens ZGLP1 in Comparative Toxicogenomics Database, through Pathway Commons

ZGLP1 is affected by N(alpha)-methyl-L-tryptophan [PMID 31054353]; aristolochic acid A [PMID 33212167]; benzo[a]pyrene [PMID 27901495]; bisphenol A [PMID 31715268]; sunitinib [PMID 31533062]; valproic acid [PMID 29154799].